AMP biosynthesis via de novo pathway in Bordetella bronchiseptica (strain ATCC BAA-588 / NCTC 13252 / RB50) (Alcaligenes bronchisepticus)

Class: Purine metabolism

Sub-pathway: AMP from IMP
Step 1 of 2: Adenylosuccinate synthetase, gene purA (BB3165), UniProt Q7WHP1, EC 6.3.4.4
  IMP + L-aspartate + GTP = N(6)-(1,2-dicarboxyethyl)-AMP + GDP + phosphate + 2 H(+) [RHEA:15753]
  Cofactors: Mg(2+)
  Location: Cytoplasm
  Function: Plays an important role in the de novo pathway of purine nucleotide biosynthesis. Catalyzes the first committed step in the biosynthesis of AMP from IMP.
  Evidence for the pathway: by sequence model
